Organism: Homo sapiens
Source: kinase.com, family

Members (5):
CSF1R, FLT3, KIT, PDGFRA, PDGFRB

Category: PDGFR